Pathway figure: Everolimus and Sirolimus in Transplantation-Related but Different
Paper: Everolimus and Sirolimus in Transplantation-Related but Different. Jost Klawitter, et al. Expert Opin Drug Saf. 2015 Jul;14(7):1055-1070. PMC6053318, F2
Text mining of the figure suggests these Homo sapiens genes: IRS1, PDK1, PTEN, TSC2, TSC1, MDM2, RHEB, BAD, EVL, SRL, EIF4E, RPS6

Caption: The figure is based on data from [,,,]. The serine–threonine kinase mTOR plays a key role in, among others, the regulation of cell proliferation, cell metabolism (including glycolysis) and protein synthesis. It forms two complexes: mTORC1 and mTORC2. Sirolimus and everolimus bind to FKBP12 [] and then this complex inhibits activation of mTORC1 by dissociating Raptor from mTORC1. mTORC2 is not inhibited directly by the sirolimus/FKBP-12 complex. Nevertheless, but prolonged sirolimus treatment may reduce mTORC2 activity. However, as shown in [], everolimus is markedly more potent than sirolimus in inhibiting mTORC2 formation. Everolimus effectively targets mTORC2-dependent signaling and ERK1/2 activation, an effect that sirolimus is lacking. ERK1 and ERK2 are serine/threonine kinases that are involved in cell proliferation, differentiation, survival and reorganization of the actin cytoskeleton. A functional link between ERK and mTORC2 has been shown. Thus inhibition of ERK by everolimus may occur via mTORC2 []. Arrows and bars represent activation and inhibition, respectively. Please note that the mTOR pathway is greatly simplified. For more details and explanation of the acronyms, please see []. Abbreviations: EVL: everolimus, SRL: sirolimus.
